Regulon: cynR regulon
Organism: Escherichia coli K-12 MG1655
Source: CoryneRegNet 7
Regulator gene: b0338, DNA-binding transcriptional dual regulator CynR

Activated targets (3):
Operon starting at b0339
  - cynX (b0341), cyanate transporter: experimental (RegulonDB)
  - cynT (b0339), carbonic anhydrase 1: site ATAAGTAAA and ATAAGGTAA, experimental (RegulonDB)
  - cynS (b0340), cyanase: experimental (RegulonDB)

Repressed targets (1):
- cynR (b0338), DNA-binding transcriptional dual regulator CynR: site ATAAGTAAA and TTACCTTAT, experimental (RegulonDB)
